Text mining of the figure suggests these Homo sapiens genes: TPT1, SSUH2, GGPS1, SLC26A4, PTGDS, PPP4R3B

Caption: The carotenoid biosynthetic pathway in tomato (A) and chromosomal distribution of the 25 carotenoid biosynthesis pathway genes in tomato (B). The key carotenoid biosynthesis pathway genes (i.e. nine upstream genes (Red), seven downstream genes (blue) and two silenced or minimally expressed downstream genes (green)) affecting the fruit lycopene content in the red ripe fruits of the 42 potential HLYs were indicated. The 12 tomato chromosomes were labeled as 1 ~ 12 on the top of each chromosome. Red, significantly higher relative expression levels for nine upstream genes in comparison to Moneymaker; blue, significantly higher relative expression levels for seven downstream genes in comparison to the wild tomato S. pimpinellifolium L. (LA2093); green, insignificant difference in relative expression of four pathway genes in comparison to the non-functional crtiso in NC 1Y. Relative expression levels of each pathway gene were measured individually by qPCR with Expressed and CAC being the reference genes. Comparison was made to the low-lycopene control Moneymaker (for the upstream genes) or the positive control wild tomato (for the downstream genes). Statistics were conducted using two-tailed student’s t-test with two-sample unequal variance, i.e. significantly different expression from that in controls. B, breaker stage; R, red ripe stage.
Paper: Coordinated transcriptional regulation of the carotenoid biosynthesis contributes to fruit lycopene content in high-lycopene tomato genotypes. James R Duduit, et al. Hortic Res. 2022;9:uhac084. PMC9160729, F7
Pathway figure: Coordinated transcriptional regulation of the carotenoid biosynthesis contributes to fruit lycopene content in high-lycopene tomato genotypes
